Reaction catalysed:
- (6S)-5-methyl-5,6,7,8-tetrahydrofolate + NADP(+) = (6R)-5,10-methylene-5,6,7,8-tetrahydrofolate + NADPH + H(+)
- (6S)-5-methyl-5,6,7,8-tetrahydrofolate + NAD(+) = (6R)-5,10-methylene-5,6,7,8-tetrahydrofolate + NADH + H(+)
Rhea reactions: (6S)-5-methyl-5,6,7,8-tetrahydrofolate + NADP(+) = (6R)-5,10-methylene-5,6,7,8-tetrahydrofolate + NADPH + H(+) (RHEA:19817); (6S)-5-methyl-5,6,7,8-tetrahydrofolate + NAD(+) = (6R)-5,10-methylene-5,6,7,8-tetrahydrofolate + NADH + H(+) (RHEA:19821)
Cofactors recorded on its proteins: FAD (3), Zn(2+) (1)
Pathways recorded on its proteins:
- One-carbon metabolism; tetrahydrofolate interconversion (3)

Swiss-Prot proteins (3 in 3 organisms):
- Bacillus subtilis (strain 168): yitJ (O06745)
- Saccharomyces cerevisiae (strain ATCC 204508 / S288c) (Baker's yeast): MET12 (P46151)
- Schizosaccharomyces pombe (strain 972 / ATCC 24843) (Fission yeast): met9 (Q10258)

This is EC 1.5.1.20, methylenetetrahydrofolate reductase [NAD(P)H].
Other names: MTHFR
Class: Oxidoreductases (EC 1.-.-.-) > Acting on the CH-NH group of donors (EC 1.5.-.-) > With NAD(+) or NADP(+) as acceptor (EC 1.5.1.-)
Comments:
- A flavoprotein (FAD).
- The enzyme catalyzes the reversible conversion of 5,10-methylenetetrahydrofolate to 5-methyltetrahydrofolate, playing an important role in folate metabolism by regulating the distribution of one-carbon moieties between cellular methylation reactions and nucleic acid synthesis.
- This enzyme, characterized from Protozoan parasites of the genus Leishmania, is unique among similar characterized eukaryotic enzymes in that it lacks the C-terminal allosteric regulatory domain (allowing it to catalyze a reversible reaction) and uses NADH and NADPH with equal efficiency under physiological conditions. cf. EC 1.5.1.53, EC 1.5.1.54, and EC 1.5.7.1.
- Formerly EC 1.1.1.68, EC 1.1.1.171, EC 1.1.99.15 and EC 1.7.99.5.
